Possible Homo sapiens genes, matched automatically to the figure's text: XK, NLRP1, FABP4, GTF3A, TFAP2A, CST8, MYB, ARRB1, ARRB2

Caption: Hypothetical cellular model of UV-induced 3-DOA biosynthesis in pericarp of black sorghum. High-fluence UV exposure results in the generation of ROS that is proposed to play a key role in mediating downstream biological processes. The downstream processes are proposed to include kinase cascades and transcriptional activation of genes including TFs along with plant defense response genes such as resistance proteins, antioxidant systems, and conserved nucleotide-binding site–leucine-rich repeat proteins. Associated with these events is the transcriptional activation of structural genes in the biosynthetic pathway of 3-DOAs along with cellular transporters, which leads to accumulation of elevated levels of 3-DOAs in specific subcellular locations. Unlike anthocyanins that are localized in the vacuole, 3-DOAs are trafficked to the cell wall where they are proposed to serve as a protective sunshade against UV light
Paper: UV-induced reactive oxygen species and transcriptional control of 3-deoxyanthocyanidin biosynthesis in black sorghum pericarp. Brooklyn Schumaker, et al. Front Plant Sci. 2024;15(NA). PMC11491397, F6
Pathway figure: Hypothetical cellular model of UV-induced 3-DOA biosynthesis in pericarp of black sorghum
